MNXR149878: myo-inositol-phosphate phosphohydrolase

Reaction: myo-inositol + phosphate = a myo-inositol phosphate + H2O
Not balanced or not checked.
Compounds:
- myo-inositol (MNXM1105941; chebi:17268), C6H12O6, charge 0, SMILES O[C@H]1[C@H](O)[C@@H](O)[C@H](O)[C@@H](O)[C@H]1O
- phosphate (MNXM9; chebi:43474), HO4P, charge -2, SMILES [H]OP(=O)([O-])[O-]
- a myo-inositol phosphate (MNXM147018; chebi:84139)
- H2O (WATER; mnx:WATER), H2O, charge 0, SMILES [H]O[H]
EC numbers: 3.1.3.25 (inositol-phosphate phosphatase)

The same reaction in each source database:
- KEGG R07343 (myo-inositol-phosphate phosphohydrolase): myo-Inositol phosphate + H2O <=> myo-Inositol + Orthophosphate
- Rhea 24056: a myo-inositol phosphate + H2O = myo-inositol + phosphate
- ModelSEED rxn07243 (myo-inositol-phosphate phosphohydrolase; R07343): H2O + myo-Inositol phosphate = Phosphate + L-Inositol
